ethene biosynthesis IV (engineered) (MetaCyc pathway; reactions matched in BKMS-react)

- alanine dehydrogenase (EC 1.4.1.1) [Bacillus subtilis subsp. subtilis str. 168 ald]; glutamate synthase (NADH) (EC 1.4.1.14) [Saccharomyces cerevisiae S288C GLT1; Arabidopsis thaliana GLT1]; glutamate dehydrogenase (EC 1.4.1.2) [Saccharomyces cerevisiae S288C GDH2; Bacillus subtilis subsp. subtilis str. 168 rocG, gudB]; aspartate dehydrogenase (EC 1.4.1.21); secondary-alkyl amine dehydrogenase [NAD(P)+] (EC 1.4.1.28); glutamate dehydrogenase [NAD(P)+] (EC 1.4.1.3) [Homo sapiens GLUD1, GLUD2; Mus musculus Glud1; Arabidopsis thaliana GDH1, GDH2, GSH3]; glutamate dehydrogenase (NADP+) (EC 1.4.1.4) [Saccharomyces cerevisiae S288C GDH1, GDH3; Escherichia coli K-12 gdhA]; L-amino-acid dehydrogenase (EC 1.4.1.5): L-glutamate + H2O + NAD+ = 2-oxoglutarate + NH3 + NADH + H+
   note: NADPH (ec 1.4.1.3 and 1.4.1.4, see R00248); natural substrates
   ids: KEGG R00243; MetaCyc GLUTAMATE-DEHYDROGENASE-NADP+-RXN_WOP,GLUTAMATE-DEHYDROGENASE-RXN; SABIO-RK 755; BRENDA BR36868
- 2-oxoglutarate/L-arginine monooxygenase/decarboxylase (succinate-forming) (EC 1.14.20.7): L-arginine + 2-oxoglutarate + O2 = succinate + CO2 + guanidine + (S)-1-pyrroline-5-carboxylate + H2O
   note: natural substrates
   ids: MetaCyc RXN-13396; BRENDA BR49800
- no enzyme assigned; 2-oxoglutarate dioxygenase (ethene-forming) (EC 1.13.12.19); 2-oxoglutarate/L-arginine monooxygenase/decarboxylase (succinate-forming) (EC 1.14.20.7): 2-oxoglutarate + O2 = ethene + 3 CO2 + H2O
   note: natural substrates
   ids: MetaCyc RXN-12538; SABIO-RK 11885; BRENDA BR49799
Gene names in square brackets are Swiss-Prot proteins with that EC number.